Reaction: Phosphate + Chitobiose <-> N-Acetyl-D-glucosamine + N-Acetyl-D-glucosamine 1-phosphate (SABIO-RK)

Vibrio proteolyticus: Hexosyltransferases (EC 2.4.1), chbP (Q76IQ9). Source: Reaction mechanism of chitobiose phosphorylase from Vibrio proteolyticus: identification of family 36 glycosyltransferase in Vibrio (PMID 13678418).
  - Chitobiose + Phosphate => N-Acetyl-D-glucosamine + N-Acetyl-D-glucosamine 1-phosphate; recombinant; pH 7.5, 30 °C; kcat 5.5 ± 0.1 s^-1, concentration(Phosphate) 0.005 M, concentration(Chitobiose) 0.001 to 0.005 M, kcat/Km(Chitobiose) 2800 ± 100 M^-1 s^-1, Km(Chitobiose) 0.002 ± 0.0001 M
  - N-Acetyl-D-glucosamine + N-Acetyl-D-glucosamine 1-phosphate => Chitobiose + Phosphate; recombinant; pH 7.5, 30 °C; kcat/Km(N-Acetyl-D-glucosamine 1-phosphate) 700 ± 40 M^-1 s^-1, Km(N-Acetyl-D-glucosamine 1-phosphate) 0.014 ± 0.002 M, kcat 10 ± 1 s^-1, concentration(N-Acetyl-D-glucosamine) 0.005 M
  - Phosphate + Chitobiose => N-Acetyl-D-glucosamine 1-phosphate + N-Acetyl-D-glucosamine; rate law Random Bi Bi; recombinant; pH 7.5, 30 °C; concentration(Chitobiose) 0 to 0.005 M, Ki(Chitobiose) 0.0054 ± 0.0008 M, Km(Chitobiose) 0.001 ± 0.0002 M, Km(Phosphate) 0.0015 ± 0.0002 M, concentration(Phosphate) 0 to 0.005 M, kcat 7.2 ± 0.3 s^-1